Host’s Immunity and Candida Species Associated with Denture Stomatitis: A Narrative Review
Host’s Immunity and Candida Species Associated with Denture Stomatitis: A Narrative Review. Pierre Le Bars, et al. Microorganisms. 2022 Jul;10(7):1437. PMC9323190, F4

Schematic pathway of an early and late host immune response against the pathobiont C. albicans during mucosal invasion; early recognition of Candida (morphology of yeast and hyphal cells) by epithelial cells (neutrophils, macrophages, and dendritic cells) is efficient through pattern recognition receptors (PRRs), followed by innate and adaptive antifungal response [].
